VAMP7: pathway-derived functional interactions
Reactome functional interaction network. Organism: Homo sapiens.

VAMP7 acts on and is acted on by [catalysis, same complex, shared input] SNAP23, STX4.
VAMP7 is functionally linked, without direction, to [activation, inhibition] IL12A, IL12B.
VAMP7 is functionally linked, without direction, to [same complex, shared input] AAK1, ACTR2, ACTR3, AGFG1, AMPH, AP2A1, AP2A2, AP2B1, AP2M1, AP2S1, ARPC1A, ARPC2, ARPC3, ARPC4, ARPC5, BIN1, CLTA, CLTB, CLTC, CLTCL1, CTTN, DNAJC6, DNM2, EPS15, FCHO1, FCHO2, FNBP1, FNBP1L, GAK, GAPVD1, HIP1, HIP1R, HSPA8, ITSN1, NECAP1, OCRL, PACSIN2, PIK3C2A, RAB5A, REPS1, SGIP1, SH3GL2, SNX9, SYNJ1, SYNJ2, TRIP10, WASL.